impaired, Hive thermoregulation leads to Weakened, Colony
Key event relationship 1153, AOP-Wiki
Upstream event: impaired, Hive thermoregulation
Downstream event: Weakened, Colony

Part of:
- Nicotinic acetylcholine receptor activation contributes to impaired hive thermoregulation and leads to colony loss/failure (AOP 79)